KLF13
Organism: Homo sapiens
Identifier: Q9Y2Y9
Protein name: Krueppel-like factor 13

Regulation collected from pathway and interaction resources:
1. KAT2B (Histone acetyltransferase KAT2B) activates KLF13 [BioGRID, HINT, HPRD, Wang; PMID 12758070, 11748222]
2. MAPK9 (Mitogen-activated protein kinase 9) inhibits KLF13 [SIGNOR; PMID 37029927]
3. PRP4K (Serine/threonine-protein kinase PRP4 homolog) inhibits (majority of sources) or activates KLF13 [IntAct, Lit-BM-17, SIGNOR, Wang; PMID 17513757]
4. AR (Androgen receptor) regulates transcription of KLF13 [HTRIdb; PMID 20610535]
5. STAT6 (Signal transducer and activator of transcription 6) regulates transcription of KLF13 [PAZAR; PMID 21828071]
6. hsa-miR-125a targets the mRNA of KLF13 [miRTarBase; PMID 20589685, 24151079]
7. hsa-miR-125b targets the mRNA of KLF13 [miRTarBase; PMID 19396866]
8. hsa-miR-302d targets the mRNA of KLF13 [miR2Disease, miRTarBase, miRecords; PMID 19229866]
9. hsa-miR-372-3p targets the mRNA of KLF13 [miRTarBase; PMID 19229866]
10. Phosphorylation at Ser119 by MAPK9 [SIGNOR; PMID 37029927]
11. Phosphorylation at Ser123 by MAPK9 [SIGNOR; PMID 37029927]

Intercellular roles and location: intracellular